nicotinate degradation II (MetaCyc pathway; reactions matched in BKMS-react)

1. 6-hydroxynicotinate + H2O + O2 = 2,6-dihydroxynicotinate + H2O2
   enzyme: 6-hydroxynicotinate dehydrogenase (EC 1.17.3.3)
   note: natural substrates
   ids: KEGG R07221; MetaCyc RXN-7585; BRENDA BR48029
2. nicotinic acid + acceptor + H2O = 6-hydroxynicotinic acid + reduced acceptor
   enzyme:  (EC 1.17.99); quinaldate 4-oxidoreductase (EC 1.3.99.18); nicotine dehydrogenase (EC 1.5.99.4)
   note: natural substrates, generic
   ids: MetaCyc RXN-11353; BRENDA BS259398
3. 2,6-Dihydroxynicotinate + H2O + Oxygen <=> Maleamate + CO2 + Formate
   enzyme: no enzyme assigned
   note: multi-step reaction; natural substrates, multi-step reaction
   ids: KEGG R07983; MetaCyc RXN-7586
4. maleamate + H2O = maleate + NH3
   enzyme: maleamate amidohydrolase (EC 3.5.1.107)
   note: natural substrates
   ids: KEGG R03540; MetaCyc RXN-646; SABIO-RK 3324; BRENDA BR49201
5. Maleate = fumarate
   enzyme: maleate isomerase (EC 5.2.1.1)
   note: natural substrates
   ids: KEGG R01087; MetaCyc MALEATE-ISOMERASE-RXN; SABIO-RK 1349; BRENDA BR208
Gene names in square brackets are Swiss-Prot proteins with that EC number.